Monitoring and modelling the dynamics of the cellular glycolysis pathway: A review and future perspectives
Monitoring and modelling the dynamics of the cellular glycolysis pathway: A review and future perspectives. Nitin Patil, et al. Mol Metab. 2022 Dec;66:101635. PMC9703637, F1

Schematic representation of Glycolysis pathway and the regulatory enzymes. (A) 10 steps of glycolytic pathway. Brown and green arrows represent the preparatory phase and payoff phase respectively. Yellow curved arrows represent the energy consumption and production nodes. The enzymes involved in each node are written in red and the regulatory enzymes are highlighted with green background. The energy production during quiescence and proliferation from cytoplasm (glycolysis) and mitochondria (blue ovals with TCA cycle) are represented with yellow stars. Circles emerging from different nodes of the pathway represent the precursor molecules which end up in different pathways. (B.1) The inhibition of PFK leads to accumulation of F6P which goes into homeostasis with G6P. The excessive accumulation of G6P leads to inhibition of hexokinase. (B.2) The isozyme of hexokinase, glucokinase with low affinity to glucose is represented with a thin arrow. Both the enzymes phosphorylate glucose to G6P. The effect of PFK inhibition on respective enzyme is indicated in purple. The regulation of the enzymes in beta cells and liver is represented by the regulatory molecule and its effect is represented by an arrow. (C) Two PFK enzymes in the glycolytic pathway are represented and the effect of the regulatory molecules is indicated in purple. The different rates of activity of both the enzymes is represented by the thicknesses of the arrows. (D) Final regulatory steps of the pathway with two isoforms of the pyruvate kinase are represented. The phosphorylation of L isoform leads to deactivation of the enzyme and the effect of the regulatory molecules is represented in purple.
